Organism: Homo sapiens
Source: miRTarBase
Content: experimentally tested microRNA to target interactions; genes are those of the organism named

Repressed targets with strong evidence (5):
- CD151 (CD151 molecule (Raph blood group)): Luciferase reporter assay, qRT-PCR, Western blot; PMID 28258379
- CD274 (CD274 molecule): Flow, Immunofluorescence, Luciferase reporter assay, qRT-PCR; PMID 28056089
- FGF2 (fibroblast growth factor 2): Luciferase reporter assay, qRT-PCR, Western blot; PMID 28258379
- HLA-G (major histocompatibility complex, class I, G): ELISA, Luciferase reporter assay, qRT-PCR; PMID 26187665
- TXNIP (thioredoxin interacting protein): PAR-CLIP, luciferasereporterassay, westernblotting, qrt-pcr; PMID 32056038

Weak evidence from HITS-CLIP, PMID 19536157 (6):
- ABCF2 (ATP binding cassette subfamily F member 2)
- FSTL1 (follistatin like 1)
- NIPAL2 (NIPA like domain containing 2)
- PGM2L1 (phosphoglucomutase 2 like 1)
- PYGO2 (pygopus family PHD finger 2)
- VHLL (VHL like)

Weak evidence from HITS-CLIP, PMID 23313552 (5):
- ALDH1A3 (aldehyde dehydrogenase 1 family member A3)
- ASXL2 (ASXL transcriptional regulator 2)
- EBNA1BP2 (EBNA1 binding protein 2)
- PPP1R11 (protein phosphatase 1 regulatory inhibitor subunit 11)
- TFRC (transferrin receptor)

Weak evidence from HITS-CLIP, PMID 23706177 (2):
- GSTO2 (glutathione S-transferase omega 2)
- CPA4 (carboxypeptidase A4)

Weak evidence from HITS-CLIP, PMID 23824327 (1):
- VASH1 (vasohibin 1)

Weak evidence from PAR-CLIP, PMID 20371350 (1):
MOCS3

Weak evidence from PAR-CLIP, PMID 21572407 (3):
DUSP1 C19orf47 ARID5B

Weak evidence from PAR-CLIP, PMID 22012620 (2):
YWHAE, CCDC140

Weak evidence from PAR-CLIP, PMID 22100165 (5):
KCNJ10, AIRIM, STAMBP, VAMP3, ZC4H2

Weak evidence from PAR-CLIP, PMID 23446348 (3):
TOR1B PSD3 ZNF704

Weak evidence from PAR-CLIP, PMID 23592263 (4):
EIF1AX IP6K1 DNAJC8 MKNK2

Weak evidence from PAR-CLIP, PMID 24398324 (1):
BTG2

Weak evidence from PAR-CLIP, PMID 26701625 (7):
- NCLN (nicalin)
- ACTG1 (actin gamma 1)
- MPP2 (MAGUK p55 scaffold protein 2)
- MIDN (midnolin)
- TOR2A (torsin family 2 member A)
- CENPO (centromere protein O)
- BSG (basigin (Ok blood group))

Weak evidence from PAR-CLIP, PMID 27292025 (5):
- CTDSP2 (CTD small phosphatase 2)
- ERCC1 (ERCC excision repair 1, endonuclease non-catalytic subunit)
- FOXK2 (forkhead box K2)
- PER1 (period circadian regulator 1)
- RTCB (RNA 2',3'-cyclic phosphate and 5'-OH ligase)

microRNA: hsa-miR-152-5p
